CPD-1100 (cpd22875) in ModelSEED biochemistry

formula C50H85N3O26R, charge -1; SMILES *C(=O)N[C@@H](CO[C@@H]1O[C@H](CO)[C@@H](O[C@@H]2O[C@H](CO)[C@H](O[C@@H]3O[C@H](CO)[C@H](O)[C@H](O)[C@H]3NC(C)=O)[C@H](O[C@]3(C(=O)[O-])C[C@H](O)[C@@H](NC(C)=O)[C@H]([C@H](O)[C@H](O)CO)O3)[C@H]2O)[C@H](O)[C@H]1O)[C@H](O)/C=C/CCCCCCCCCCCCC

Synonyms: GalNAcbeta1,4[Neu5Acalpha(2,3)]Galbeta(1,4)Glcbeta1Cer; II3Neu5AcGg3Cer; a 1-O-[O-2-(acetylamino)-2-deoxy-beta-D-galactopyranosyl-(1->4)-O-[N-acetyl-alpha-neuraminyl-(2->3)]-O-beta-D-galactopyranosyl-(1->4)-beta-D-glucopyranosyl]-ceramide; a Tay-Sachs ganglioside; a ganglioside GM2; an N-acetyl-D-galactosaminyl-(N-acetylneuraminyl)-D-galactosyl-1,4-beta-D-glucosyl-N-acylsphingosine; an N-acetyl-beta-D-galactosaminyl-(1->4)-[N-acetyl-alpha-neuraminyl)-(2->3)]-beta-D-galactosyl-(1->4)-beta-D-glucosyl-N-acylsphingosine

MetaCyc CPD-1100

Formed in:
- UDP-N-acetyl-D-galactosamine + GM3 <=> UDP + H+ + CPD-1100 (rxn17617, EC 2.4.1.92)
- CMP-N-acetylneuraminate + GA2 <=> CMP + H+ + CPD-1100 (rxn47099)
- GM3 + UDP-GalNAc <=> UDP + H+ + CPD-1100 (rxn48227)
Consumed in:
- UDP-galactose + CPD-1100 <=> UDP + H+ + CPD-7188 (rxn19760, EC 2.4.1.62)
- CPD-1100 + UDP-D-galactopyranose <=> UDP + H+ + CPD-7188 (rxn42404)
- CMP-N-acetylneuraminate + CPD-1100 <=> CMP + H+ + Ganglioside-GD2 (rxn42672)